Pathway figure: BMolecular Pathways: Novel Approaches for Improved Therapeutic Targeting of Hedgehog Signaling in Cancer Stem Cells
Paper: βMolecular Pathways: Novel Approaches for Improved Therapeutic Targeting of Hedgehog Signaling in Cancer Stem Cells. Verline Justilien, et al. Clin Cancer Res. ;21(3):505-513. PMC4316382, F1a
Candidate Homo sapiens genes, from OCR of the figure and alias matching: SUFU, CDON, GLI1, PRKAR1A, PRKAR1B, PRKAR2A, PRKAR2B, PRKACA, PRKACB, PRKACG, CHKA, PRSS30P, SMO, SMOX, BOC, GAS1

Caption: Schematic of Hedgehog (Hh) signaling in Vertebrates. A) In the absence of Hh ligand, Patched (PTCH) prevents SMO localization to the primary cilium and GLI is suppressed by a protein complex composed of Costal2 (Cos2), Fused (Fu), Suppressor of Fused (SUFU) that promotes Protein Kinase A (PKA), Glycogen Synthase Kinase 3 (GSK3) and Casein Kinase 1 (CK1)- mediated GLI phosphorylation and partial proteosomal processing of GLI into a repressor form that inhibits expression of Hh target genes. B) Hh ligand requires N-terminal palmitoylation mediated by Hh acyltransferase (HHAT) to be activated and released into the extracellular space by Dispatched (Disp). The Hh pathway is activated upon Hh ligand binding to PTCH and the co-receptors Growth Arrest Specific 1 (GAS1), CAM-related/down-regulated by oncogenes (CDO), brother of CDO (BOC) which relieves PTCH-mediated inhibition of SMO. Upon activation, SMO translocations to the primary cilia where it disrupts the repressor protein complex resulting in GLI translocation to the nucleus and activation of GLI-mediated transcription of gene targets that maintain a CSC phenotype. The Hh pathway can be therapeutically targeted by: 1) SMO inhibition (Vismodegib, BMS-833923, IPI-926, LDE225, PF-04449913, LY2940680, LEQ 506, TAK-441 and cyclopamine; 2) receptor-ligand disruption (5E1 anti-Hh ligand antibody and robotnikinin); 3) inhibition of ligand processing (HHAT inhibitor RU-SKI 43); or 4) inhibition of GLI activity (GANT58, GANT61 and HPI 1-4).
